# asd

Organism: Escherichia coli K-12 MG1655
Source: RegulonDB 14.5
Location: 3573775-3574878, reverse strand
Promoter sequences: the transcription start is the capital letter

Genes in order:
1. asd (b3433): aspartate-semialdehyde dehydrogenase

Transcription units:
- asd; activated by ArgP; repressed by SgrS, GcvB. Weak evidence.
